The Wnt signal transduction cascade
Dishevelled and Wnt signaling: is the nucleus the final frontier?. Raymond Habas, et al. J Biol. 2005;4(1):2-2. PMC551522, Figure 1

A schematic representation of the Wnt signal transduction cascade. (a) For the canonical pathway, signaling through the Frizzled (Fz) and LRP5/6 receptor complex induces the stabilization of β-catenin via the DIX and PDZ domains of Dishevelled (Dsh) and a number of factors including Axin, glycogen synthase kinase 3 (GSK3) and casein kinase 1 (CK1). β-catenin translocates into the nucleus where it complexes with members of the LEF/TCF family of transcription factors to mediate transcriptional induction of target genes. β-catenin is then exported from the nucleus and degraded via the proteosomal machinery. (b) For non-canonical or planar cell polarity (PCP) signaling, Wnt signaling is transduced through Frizzled independent of LPR5/6. Utilizing the PDZ and DEP domains of Dsh, this pathway mediates cytoskeletal changes through activation of the small GTPases Rho and Rac. (c) For the Wnt-Ca2+ pathway, Wnt signaling via Frizzled mediates activation of heterotrimeric G-proteins, which engage Dsh, phospholipase C (PLC; not shown), calcium-calmodulin kinase 2 (CamK2) and protein kinase C (PKC). This pathway also uses the PDZ and DEP domains of Dsh to modulate cell adhesion and motility. Note that for the PCP and Ca2+ pathways Dsh is proposed to function at the membrane, whereas for canonical signaling Dsh has been proposed to function in the cytoplasm; a recent study [10] implicates nuclear localization of Dsh in this pathway. See text for further details.

Text mining of the figure suggests these Homo sapiens genes: DAAM1, APC, RHO, CTNNB1
